hMediator complex (MED23, CDK8, CCNC, MED7)

Organism: Homo sapiens

Subunits:
Cyclin-C (CCNC, UniProt P24863). Component of the Mediator complex, a coactivator involved in regulated gene transcription of nearly all RNA polymerase II-dependent genes. Mediator functions as a bridge to convey information from gene-specific regulatory proteins to the basal RNA polymerase II transcription machinery. Mediator is recruited to promoters by direct interactions with regulatory proteins and serves as a scaffold for the assembly of a functional preinitiation complex with RNA polymerase II and the general transcription factors. Binds to and activates cyclin-dependent kinase CDK8 that phosphorylates the CTD (C-terminal domain) of the large subunit of RNA polymerase II (RNAp II), which may inhibit the formation of a transcription initiation complex.
Cell division protein kinase 8 (CDK8, UniProt P49336), EC 2.7.11.22; 2.7.11.23. Component of the Mediator complex, a coactivator involved in regulated gene transcription of nearly all RNA polymerase II-dependent genes. Mediator functions as a bridge to convey information from gene-specific regulatory proteins to the basal RNA polymerase II transcription machinery. Mediator is recruited to promoters by direct interactions with regulatory proteins and serves as a scaffold for the assembly of a functional preinitiation complex with RNA polymerase II and the general transcription factors. Phosphorylates the CTD (C-terminal domain) of the large subunit of RNA polymerase II (RNAp II), which may inhibit the formation of a transcription initiation complex. Phosphorylates CCNH leading to down-regulation of the TFIIH complex and transcriptional repression. Recruited through interaction with MAML1 to hyperphosphorylate the intracellular domain of NOTCH, leading to its degradation
Mediator of RNA polymerase II transcription subunit 23 (MED23, UniProt Q9ULK4). Required for transcriptional activation subsequent to the assembly of the preinitiation complex (By similarity). Component of the Mediator complex, a coactivator involved in the regulated transcription of nearly all RNA polymerase II-dependent genes. Mediator functions as a bridge to convey information from gene-specific regulatory proteins to the basal RNA polymerase II transcription machinery. Mediator is recruited to promoters by direct interactions with regulatory proteins and serves as a scaffold for the assembly of a functional preinitiation complex with RNA polymerase II and the general transcription factors. Required for transcriptional activation by adenovirus E1A protein. Required for ELK1-dependent transcriptional activation in response to activated Ras signaling.
Mediator of RNA polymerase II transcription subunit 7 (MED7, UniProt O43513). Component of the Mediator complex, a coactivator involved in the regulated transcription of nearly all RNA polymerase II-dependent genes. Mediator functions as a bridge to convey information from gene-specific regulatory proteins to the basal RNA polymerase II transcription machinery. Mediator is recruited to promoters by direct interactions with regulatory proteins and serves as a scaffold for the assembly of a functional preinitiation complex with RNA polymerase II and the general transcription factors.